isoflavonoid biosynthesis II (MetaCyc pathway; reactions matched in BKMS-react)

- kaempferol 4'-O-methyltransferase (EC 2.1.1.155); flavonoid 4'-O-methyltransferase (EC 2.1.1.231); isoflavone 4'-O-methyltransferase (EC 2.1.1.46): S-adenosyl-L-methionine + genistein = S-adenosyl-L-homocysteine + biochanin A
   note: Requires Mg2+ for activity. The enzyme catalyses the methylation of daidzein and genistein. It does not methylate naringenin, apigenin, luteolin or kaempferol.; natural substrates
   ids: KEGG R02931; MetaCyc RXN-3645; BRENDA BS289635
- isoflavone 7-O-methyltransferase (EC 2.1.1.150); kaempferol 4'-O-methyltransferase (EC 2.1.1.155); flavonoid 7-O-methyltransferase (EC 2.1.1.B75): S-adenosyl-L-methionine + 5,7,4'-trihydroxyisoflavone = S-adenosyl-L-homocysteine + 5,4'-dihydroxy-7-methoxyisoflavone
   note: isoflavone 7-O-methyltransferase; natural substrates
   ids: KEGG R06794; MetaCyc RXN-3642; SABIO-RK 6369; BRENDA BS415232
-  (EC 2.1.1): S-adenosyl-L-methionine + (2R,3S)-2,4,5,7-tetrahydroxyisoflavanone = (2R,3S)-2,5,7-trihydroxy-4'-methoxyisoflavanone + S-adenosyl-L-homocysteine + H+
   note: Reactions that produce the reactant and utilize the product of this hypothetical reaction are present in |FRAME: TAX-46348| |CITS: [10557230][15734910]|, suggesting that this reaction occurs in this species, carried out by a putative  hydroxyisoflavanone 4'-O-methyltransferase |CITS: [15734910]|. However, this enzymatic activity has not been demonstrated to date. Nor have any feeding studies shown the conversion |FRAME: CPD-3161| to |FRAME: CPD-5421|.; natural substrates
   ids: MetaCyc RXN-5501
- anthocyanidin synthase (EC 1.14.20.4) [Arabidopsis thaliana LDOX]; flavone synthase I (EC 1.14.20.5): (2S)-naringenin + 2-oxoglutarate + O2 = apigenin + succinate + H2O + CO2
   note: flavone synthase I; natural substrates
   ids: KEGG R02445; MetaCyc RXN-7686; BRENDA BS371268
- 2-hydroxyisoflavanone synthase (EC 1.14.14.87): (2S)-naringenin + dioxygen + reduced [NADPH-hemoprotein reductase] = (2R,3S)-2,4,5,7-tetrahydroxyisoflavanone + oxidized [NADPH-hemoprotein reductase] + H2O
   note: natural substrates, generic, protein
   ids: MetaCyc RXN-1541
- flavone synthase II (EC 1.14.19.76): (2S)-naringenin + reduced [NADPH-hemoprotein reductase] + dioxygen = apigenin + oxidized [NADPH-hemoprotein reductase] + H2O + H+
   note: natural substrates, generic, protein
   ids: MetaCyc RXN-7650
- isoflavone 3'-hydroxylase (EC 1.14.14.88): biochanin-A + dioxygen + reduced [NADPH-hemoprotein reductase] = pratensein + oxidized [NADPH-hemoprotein reductase] + H2O
   note: natural substrates, generic, protein
   ids: MetaCyc RXN-3761
- 2-hydroxyisoflavanone synthase (EC 1.14.14.87): apigenin + reduced [NADPH-hemoprotein reductase] + H+ + dioxygen = (2R,3S)-2,4,5,7-tetrahydroxyisoflavanone + oxidized [NADPH-hemoprotein reductase] + H2O
   note: natural substrates, generic, protein
   ids: MetaCyc RXN-7750
- no enzyme assigned: (2R,3S)-2,5,7-trihydroxy-4'-methoxyisoflavanone = biochanin-A + H2O + H+
   note: natural substrates
   ids: MetaCyc RXN-5502
- 2-hydroxyisoflavanone dehydratase (EC 4.2.1.105): (2R,3S)-2,4,5,7-tetrahydroxyisoflavanone = genistein + H2O + H+
   note: natural substrates
   ids: MetaCyc RXN-3303
Gene names in square brackets are Swiss-Prot proteins with that EC number.